Reaction: L-proline (MNXM114) + ATP (MNXM3) + PRO-tRNAs (MNXM680786) = diphosphate (MNXM11) + AMP (MNXM728294)
Not balanced or not checked.
Compounds:
- L-proline (MNXM114; chebi:60039), C5H9NO2, charge 0, SMILES O=C([O-])[C@@H]1CCC[NH2+]1
- ATP (MNXM3; chebi:30616), C10H12N5O13P3, charge -4, SMILES NC1=NC=NC2=C1N=CN2[C@@H]1O[C@H](COP(=O)([O-])OP(=O)([O-])OP(=O)([O-])[O-])[C@@H](O)[C@H]1O
- PRO-tRNAs (MNXM680786; seedM:cpd27808), C28H34N11O21P3*, charge -3, SMILES [*]OP(=O)([O-])OC[C@H]1O[C@@H](N2C=CC(N)=NC2=O)[C@H](O)[C@@H]1OP(=O)([O-])OC[C@H]1O[C@@H](N2C=CC(N)=NC2=O)[C@H](O)[C@@H]1OP(=O)([O-])OC[C@H]1O[C@@H](N2C=NC3=C(N)N=CN=C32)[C@H](O)[C@@H]1O
- diphosphate (MNXM11; chebi:33019), HO7P2, charge -3, SMILES [H]OP(=O)([O-])OP(=O)([O-])[O-]
- AMP (MNXM728294; chebi:456215), C10H12N5O7P, charge -2, SMILES NC1=NC=NC2=C1N=CN2[C@@H]1O[C@H](COP(=O)([O-])[O-])[C@@H](O)[C@H]1O

The same reaction in each source database:
- ModelSEED: ATP + L-Proline + PRO-tRNAs = PPi + AMP

Names: proline--tRNA ligase
EC numbers: 6.1.1.15 (proline--tRNA ligase)
Source identifiers: ModelSEED rxn41196
MetaNetX MNXR183907
